ceramide
Type: small molecule
Organism: Homo sapiens
Identifier: CHEBI:17761

Targets:
1. ceramide (small molecule) up-regulates the quantity of ceramide 1-phosphate(2-) (small molecule) as its precursor. PMID 34202192
2. ceramide (small molecule) up-regulates the quantity of glycosphingolipid (small molecule) as its precursor. PMID 18184806
3. ceramide (small molecule) up-regulates the quantity of sphingomyelin (small molecule) as its precursor. PMID 18184806